An enzyme

[Reaction]
  blasticidin S + H2O = deaminohydroxyblasticidin S + NH3

[Reactions in KEGG]
  Blasticidin S + H2O <=> Deaminohydroxyblasticidin S + Ammonia (R03800)

[Substrates]
  blasticidin S; H2O

[Products]
  deaminohydroxyblasticidin S; NH3

The enzyme described above: blasticidin-S deaminase
EC 3.5.4.23
Class: Hydrolases > Acting on carbon-nitrogen bonds, other than peptide bonds > In cyclic amidines
Systematic name: blasticidin-S aminohydrolase

[Comment]
  Catalyses the deamination of the cytosine moiety of the antibiotics blasticidin S, cytomycin and acetylblasticidin S.

[Orthologs]
  blasticidin-S deaminase (BSD, K06017)

[History]
  EC 3.5.4.23 created 1976

[References]
  Yamaguchi I et al. Isolation and purification of blasticidin S deaminase from Aspergillus terreus. J Antibiot (Tokyo) 28:7-14 (1975) PMID:236272
